Regulon: DR2501 regulon
Organism: Deinococcus radiodurans R1
Source: RegPrecise 3
Regulator type: Transcription factor
Regulation mode: repressor
Size: 3 genes in 3 operons
Method: comparative genomics reconstruction; positions are relative to the first gene's start codon
Biological process: Sugar utilization
Regulator family: LacI
Regulator locus tag: DR2501
Regulog: DR2501 - Deinococcus-Thermus

Regulated operons:
Operon DR2501
  Site: AGACTGAATCGTTTCAGTTG at -43 (score 6)
  DR2501: Predicted sugar utilization transcriptional regulator, LacI family
Operon aglA
  Site: CATCTGAAACGATTCAGTCC at 55 (score 6.1)
  aglA (DR1375): putative alpha-glucosidase (EC 3.2.1.20)
Operon DR2502
  Site: CAACTGAAACGATTCAGTCT at 70 (score 6)
  DR2502: Predicted sugar permease, MFS family
